Pathway figure: Schematic pathway summarizing the effect of BIOGF1K on atopic dermatitis induction
Paper: Panax ginseng–derived fraction BIOGF1K reduces atopic dermatitis responses via suppression of mitogen-activated protein kinase signaling pathway. Laura Rojas Lorz, et al. J Ginseng Res. 2020 May;44(3):453-460. PMC7195595, F5
Text mining of the figure suggests these Homo sapiens genes: IGHE, FCGR1A, FCGR1BP, IL4, MAPK1, MAPK3, MAPK11, MAPK12, MAPK13, MAPK14, MAPK8, MAPK9, MAPK10, IL5, IL13, SPACA9, SPG21

Caption: Schematic pathway summarizing the effect of BIOGF1K on atopic dermatitis induction. Antigen/IgE cross-linking with the mast cell–specific receptor FCεRI and calcium ionophore (A23187) induction activates the MAPK pathway. BIOGF1K decreases MAPK pathway protein activation, decreasing intracellular calcium signaling and therefore diminishing mast cell degranulation, histamine release, and interleukin production. DNP-BSA, 2,4-dinitrophenyl albumin from bovine serum; IL, interleukin; MAPK, mitogen-activated protein kinase.
